(2E,7Z)-hexadecenoyl-CoA (cpd35321) in ModelSEED biochemistry

formula C37H58N7O17P3S, charge -4, mass 997.883; SMILES CCCCCCCC/C=C\CCC/C=C/C(=O)SCCNC(=O)CCNC(=O)[C@H](O)C(C)(C)COP(=O)([O-])OP(=O)([O-])OC[C@H]1O[C@@H](n2cnc3c(N)ncnc32)[C@H](O)[C@@H]1OP(=O)([O-])[O-]; InChIKey YQARRKBGBKPBCX-DVZFGLDUSA-J

Synonyms: (2E,7Z)-hexadecadienoyl-CoA; (2E,7Z)-hexadecadienoyl-coenzyme A(4-); 16:2-delta2,delta7-CoA; 2-trans,7-cis-hexadecenoyl-CoA; trans,cis-2,7-hexadecadienoyl-CoA(4-); trans,cis-2,7-hexadecadienoyl-coenzyme A(4-)

MetaCyc CPD-19170; ChEBI 87717

Formed in:
- ETF-Oxidized + (7Z)-hexadec-7-enoyl-CoA <=> ETF-Reduced + (2E,7Z)-hexadecenoyl-CoA (rxn46011)
- H+ + (7Z)-hexadec-7-enoyl-CoA + oxidized [electron-transfer flavoprotein] <=> Reduced electron-transferring flavoprotein + (2E,7Z)-hexadecenoyl-CoA (rxn52466)
Consumed in:
- H2O + (2E,7Z)-hexadecenoyl-CoA <=> (S)-3-hydroxy-(7Z)-hexadecenoyl-CoA (rxn41493)